bupropion degradation (MetaCyc pathway; reactions matched in BKMS-react)

- unspecific monooxygenase (EC 1.14.14.1) [Homo sapiens CYP1A1, CYP1A2, CYP1B1, CYP26C1, CYP2A7, CYP2A13, CYP2C8, CYP2C9, CYP2C18, CYP2C19, CYP2D7, CYP2E1; Mus musculus Cyp1a1, Cyp1a2, Cyp1b1, Cyp2c37, Cyp2c38, Cyp2c39, Cyp2c54, Cyp2c55, Cyp26c1, Cyp2a4, Cyp2a5, Cyp2a12; Arabidopsis thaliana CYP86A2, CYP86A4, CYP86A7, CYP86A8; Bacillus subtilis subsp. subtilis str. 168 cypB, cypD]: bupropion + reduced [NADPH-hemoprotein reductase] + dioxygen = hydroxybupropion + oxidized [NADPH-hemoprotein reductase] + H2O
   note: natural substrates, generic, protein
   ids: MetaCyc RXN66-181
-  (EC 1.1): threohydrobupropion + oxidized electron carrier = bupropion + reduced two electron carrier
   note: natural substrates, generic
   ids: MetaCyc RXN66-182
-  (EC 1.1): erythrohydrobupropion + oxidized electron carrier = bupropion + reduced two electron carrier
   note: natural substrates, generic
   ids: MetaCyc RXN66-183
- no enzyme assigned: 3-chlorobenzoate + glycine = m-chlorohippurate + H2O
   note: natural substrates
   ids: MetaCyc RXN66-185
- no enzyme assigned: bupropion = 3-chlorobenzoate
   note: natural substrates
   ids: MetaCyc RXN66-184
Gene names in square brackets are Swiss-Prot proteins with that EC number.